RHEA:28342: XTP/dITP diphosphatase (part 2 of 2)

Enzyme classification: EC 3.6.1.66, XTP/dITP diphosphatase; EC 3.6.1.9, nucleotide diphosphatase
Equation: dITP + H2O = dIMP + diphosphate + H(+)
Left side:
- dITP [dITP(4−)]: CHEBI:61382; formula C10H11N4O13P3, charge -4; SMILES O=c1[nH]cnc2c1ncn2[C@H]1C[C@H](O)[C@@H](COP(=O)([O-])OP(=O)([O-])OP(=O)([O-])[O-])O1
- H2O [water]: CHEBI:15377; formula H2O, charge 0; SMILES O
Right side:
- dIMP [2'-deoxyinosine 5'-phosphate(2−)]: CHEBI:61194; formula C10H11N4O7P, charge -2; SMILES O=c1[nH]cnc2c1ncn2[C@H]1C[C@H](O)[C@@H](COP(=O)([O-])[O-])O1
- diphosphate [diphosphate(3−)]: CHEBI:33019; formula HO7P2, charge -3; SMILES O=P([O-])([O-])OP(=O)([O-])O
- H(+) [hydron]: CHEBI:15378; formula H, charge 1; SMILES [H+]
Reaction SMILES (left to right): O=C1NC=NC2=C1N=CN2[C@H]1C[C@H](O)[C@@H](COP(=O)([O-])OP(=O)([O-])OP(=O)([O-])[O-])O1.[H]O[H]>>O=C1NC=NC2=C1N=CN2[C@H]1C[C@H](O)[C@@H](COP(=O)([O-])[O-])O1.O=P([O-])([O-])OP(=O)([O-])O.[H+]
Status: approved, chemically balanced.
Gene Ontology function: GO:0035870 dITP diphosphatase activity
Cross-references: Reactome R-HSA-2509838.7; EcoCyc RXN0-1602; MetaCyc RXN0-1602; KEGG R03531
Specific form of: a 2'-deoxyribonucleoside 5'-triphosphate + H2O = a 2'-deoxyribonucleoside 5'-phosphate + diphosphate + H(+) (RHEA:44644)

- Legionella pneumophila subsp. pneumophila (strain Philadelphia 1 / ATCC 33152 / DSM 7513): lpg2484, dITP/XTP pyrophosphatase (Q5ZSN3; by sequence model)
- Leifsonia xyli subsp. xyli (strain CTCB07): Lxx13570, dITP/XTP pyrophosphatase (Q6AEL0; by sequence model)
- Leishmania major: LMJF_36_4630, Inosine triphosphate pyrophosphatase (Q4Q0V1; physiological direction left-to-right; by sequence model)
- Leptospira biflexa serovar Patoc (strain Patoc 1 / Ames): LBF_2585, dITP/XTP pyrophosphatase (B0SE38; by sequence model)
- Leptospira interrogans serogroup Icterohaemorrhagiae serovar Lai (strain 56601): LA_3666, dITP/XTP pyrophosphatase (Q8F031; by sequence model)
- Leptospira interrogans serogroup Icterohaemorrhagiae serovar copenhageni (strain Fiocruz L1-130): LIC_10549, dITP/XTP pyrophosphatase (Q72UV8; by sequence model)
- Leptothrix cholodnii (strain ATCC 51168 / LMG 8142 / SP-6) (Leptothrix discophora (strain SP-6)): Lcho_0704, dITP/XTP pyrophosphatase (B1Y0J8; by sequence model)
- Leuconostoc mesenteroides subsp. mesenteroides (strain ATCC 8293 / DSM 20343 / BCRC 11652 / CCM 1803 / JCM 6124 / NCDO 523 / NBRC 100496 / NCIMB 8023 / NCTC 12954 / NRRL B-1118 / 37Y): LEUM_0610, dITP/XTP pyrophosphatase (Q03YJ8; by sequence model)
- Listeria innocua serovar 6a (strain ATCC BAA-680 / CLIP 11262): lin1202, dITP/XTP pyrophosphatase (Q92CH0; by sequence model)
- Listeria monocytogenes serotype 4b (strain F2365): LMOf2365_1248, dITP/XTP pyrophosphatase (Q720J0; by sequence model)
- Listeria monocytogenes serovar 1/2a (strain ATCC BAA-679 / EGD-e): lmo1239, dITP/XTP pyrophosphatase (Q8Y7N5; by sequence model)
- Malacoplasma penetrans (strain HF-2) (Mycoplasma penetrans): MYPE5240, dITP/XTP pyrophosphatase (Q8EVN6; by sequence model)
- Mannheimia succiniciproducens (strain KCTC 0769BP / MBEL55E): MS1747, dITP/XTP pyrophosphatase (Q65RQ6; by sequence model)
- Mesorhizobium japonicum (strain LMG 29417 / CECT 9101 / MAFF 303099) (Mesorhizobium loti (strain MAFF 303099)): mlr4626, dITP/XTP pyrophosphatase (Q98DN4; by sequence model)
- Methanopyrus kandleri (strain AV19 / DSM 6324 / JCM 9639 / NBRC 100938): MK1594, dITP/XTP pyrophosphatase (Q8TV07; by sequence model)
- Methanosarcina acetivorans (strain ATCC 35395 / DSM 2834 / JCM 12185 / C2A): MA_3706, dITP/XTP pyrophosphatase (Q8TJS1; by sequence model)
- Methanosarcina mazei (strain ATCC BAA-159 / DSM 3647 / Goe1 / Go1 / JCM 11833 / OCM 88) (Methanosarcina frisia): MM_0603, dITP/XTP pyrophosphatase (Q8PZ91; by sequence model)
- Methanothermobacter marburgensis (strain ATCC BAA-927 / DSM 2133 / JCM 14651 / NBRC 100331 / OCM 82 / Marburg) (Methanobacterium thermoautotrophicum): MTBMA_c00120, dITP/XTP pyrophosphatase (D9PYS9; by sequence model)
- Methylacidiphilum infernorum (isolate V4) (Methylokorus infernorum (strain V4)): Minf_1117, dITP/XTP pyrophosphatase (B3DV19; by sequence model)
- Methylibium petroleiphilum (strain ATCC BAA-1232 / LMG 22953 / PM1): Mpe_A2704, dITP/XTP pyrophosphatase (A2SJB9; by sequence model)
- Methylococcus capsulatus (strain ATCC 33009 / NCIMB 11132 / Bath): MCA3023, dITP/XTP pyrophosphatase (Q602P0; by sequence model)
- Micromonas commoda (Picoplanktonic green alga): MICPUN_61716, Inosine triphosphate pyrophosphatase (C1FI13; physiological direction left-to-right; by sequence model)
- Monosiga brevicollis (Choanoflagellate): 13033, Inosine triphosphate pyrophosphatase (A9VE54; physiological direction left-to-right; by sequence model)
- Mycobacterium bovis (strain ATCC BAA-935 / AF2122/97): BQ2027_MB1376, dITP/XTP pyrophosphatase (P64308; by sequence model)
- Mycobacterium leprae (strain TN): ML1175, dITP/XTP pyrophosphatase (P52063; by sequence model)
- Mycobacterium tuberculosis (strain ATCC 25618 / H37Rv): Rv1341, dITP/XTP pyrophosphatase (P9WMR7; by sequence model)
- Mycobacterium tuberculosis (strain CDC 1551 / Oshkosh): MT1382, dITP/XTP pyrophosphatase (P9WMR6; by sequence model)
- Mycobacteroides abscessus (strain ATCC 19977 / DSM 44196 / CCUG 20993 / CIP 104536 / JCM 13569 / NCTC 13031 / TMC 1543 / L948) (Mycobacterium abscessus): MAB_1485, dITP/XTP pyrophosphatase (B1MLZ4; by sequence model)
- Mycolicibacterium paratuberculosis (strain ATCC BAA-968 / K-10) (Mycobacterium paratuberculosis): MAP_2420c, dITP/XTP pyrophosphatase (Q73X89; by sequence model)
- Mycoplasma mycoides subsp. mycoides SC (strain CCUG 32753 / NCTC 10114 / PG1): MSC_0616, dITP/XTP pyrophosphatase (Q6MT00; by sequence model)
- Mycosarcoma maydis (Corn smut fungus) (Ustilago maydis): UMAG_02007, Inosine triphosphate pyrophosphatase (Q4PD06; physiological direction left-to-right; by sequence model)
- Natranaerobius thermophilus (strain ATCC BAA-1301 / DSM 18059 / JW/NM-WN-LF): Nther_1950, dITP/XTP pyrophosphatase (B2A6I7; by sequence model)
- Nautilia profundicola (strain ATCC BAA-1463 / DSM 18972 / AmH): NAMH_1434, dITP/XTP pyrophosphatase (B9L638; by sequence model)
- Neisseria meningitidis serogroup A / serotype 4A (strain DSM 15465 / Z2491): NMA0849, dITP/XTP pyrophosphatase (Q9JVG5; by sequence model)
- Neisseria meningitidis serogroup B (strain ATCC BAA-335 / MC58): NMB0639, dITP/XTP pyrophosphatase (Q9K0G6; by sequence model)
- Nematostella vectensis (Starlet sea anemone): v1g163483, Inosine triphosphate pyrophosphatase (A7RWC9; physiological direction left-to-right; by sequence model)
- Neurospora crassa (strain ATCC 24698 / 74-OR23-1A / CBS 708.71 / DSM 1257 / FGSC 987): B20D17.150, Inosine triphosphate pyrophosphatase (Q1K4R6; physiological direction left-to-right; by sequence model)
- Nitratidesulfovibrio vulgaris (strain ATCC 29579 / DSM 644 / CCUG 34227 / NCIMB 8303 / VKM B-1760 / Hildenborough) (Desulfovibrio vulgaris): DVU_3154, dITP/XTP pyrophosphatase (Q726F4; by sequence model)
- Nitratiruptor sp. (strain SB155-2): NIS_1630, dITP/XTP pyrophosphatase (A6Q5H7; by sequence model)
- Nitrosomonas europaea (strain ATCC 19718 / CIP 103999 / KCTC 2705 / NBRC 14298): NE0277, dITP/XTP pyrophosphatase (Q82XJ3; by sequence model)
- Nocardia farcinica (strain IFM 10152): NFA_10960, dITP/XTP pyrophosphatase (Q5Z0V0; by sequence model)
- Nostoc sp. (strain PCC 7120 / SAG 25.82 / UTEX 2576): all5088, dITP/XTP pyrophosphatase (Q8YM52; by sequence model)
- Oceanobacillus iheyensis (strain DSM 14371 / CIP 107618 / JCM 11309 / KCTC 3954 / HTE831): OB2105, dITP/XTP pyrophosphatase (Q8EPJ6; by sequence model)
- Opitutus terrae (strain DSM 11246 / JCM 15787 / PB90-1): Oter_3653, dITP/XTP pyrophosphatase (B1ZXD5; by sequence model)
- Oryza sativa subsp. indica (Rice): OsI_33887, Inosine triphosphate pyrophosphatase (B8BH95; physiological direction left-to-right; by sequence model)
- Oryza sativa subsp. japonica (Rice): Os10g0457500, Inosine triphosphate pyrophosphatase (Q7XDP2; physiological direction left-to-right; by sequence model)
- Parabacteroides distasonis (strain ATCC 8503 / DSM 20701 / CIP 104284 / JCM 5825 / NCTC 11152): BDI_3010, dITP/XTP pyrophosphatase (A6LGA4; by sequence model)
- Paracidovorax citrulli (strain AAC00-1) (Acidovorax citrulli): Aave_3578, dITP/XTP pyrophosphatase (A1TT41; by sequence model)
- Parastagonospora nodorum (strain SN15 / ATCC MYA-4574 / FGSC 10173) (Glume blotch fungus) (Phaeosphaeria nodorum): SNOG_09421, Inosine triphosphate pyrophosphatase (Q0UFP3; physiological direction left-to-right; by sequence model)
- Parasynechococcus marenigrum (strain WH8102): SYNW0234, dITP/XTP pyrophosphatase (Q7U9M0; by sequence model)
- Pasteurella multocida (strain Pm70): PM1666, dITP/XTP pyrophosphatase (Q9CKF5; by sequence model)
- Pectobacterium atrosepticum (strain SCRI 1043 / ATCC BAA-672) (Erwinia carotovora subsp. atroseptica): ECA3631, dITP/XTP pyrophosphatase (Q6D117; by sequence model)
- Pediculus humanus subsp. corporis (Body louse): Phum_PHUM462900, Inosine triphosphate pyrophosphatase (E0VVF6; physiological direction left-to-right; by sequence model)
- Photobacterium profundum (strain SS9): PBPRA3148, dITP/XTP pyrophosphatase (Q6LML4; by sequence model)
- Photorhabdus laumondii subsp. laumondii (strain DSM 15139 / CIP 105565 / TT01) (Photorhabdus luminescens subsp. laumondii): plu1177, dITP/XTP pyrophosphatase (Q7N7H2; by sequence model)
- Phytophthora infestans (strain T30-4) (Potato late blight agent): PITG_03601, Inosine triphosphate pyrophosphatase (D0MY11; physiological direction left-to-right; by sequence model)
- Picrophilus torridus (strain ATCC 700027 / DSM 9790 / JCM 10055 / NBRC 100828 / KAW 2/3): PTO0588, dITP/XTP pyrophosphatase (Q6L1H9; by sequence model)
- Plasmodium falciparum (isolate 3D7): MAL7P1.110, Inosine triphosphate pyrophosphatase (Q8IBP3; physiological direction left-to-right; by sequence model)
- Podospora anserina (strain S / ATCC MYA-4624 / DSM 980 / FGSC 10383) (Pleurage anserina): Pa_2_5430, Inosine triphosphate pyrophosphatase (B2B5Q3; physiological direction left-to-right; by sequence model)
- Polaromonas naphthalenivorans (strain CJ2): Pnap_0815, dITP/XTP pyrophosphatase (A1VKF6; by sequence model)
- Porphyromonas gingivalis (strain ATCC BAA-308 / W83): PG_1603, dITP/XTP pyrophosphatase (Q7MUC6; by sequence model)
- Prochlorococcus marinus (strain MIT 9313): PMT_1872, dITP/XTP pyrophosphatase (Q7V4S3; by sequence model)
- Prochlorococcus marinus (strain NATL1A): NATL1_03591, dITP/XTP pyrophosphatase (A2C0B3; by sequence model)
- Prochlorococcus marinus (strain NATL2A): PMN2A_1645, dITP/XTP pyrophosphatase (Q46H95; by sequence model)
- Prochlorococcus marinus (strain SARG / CCMP1375 / SS120): Pro_0311, dITP/XTP pyrophosphatase (Q7VDQ7; by sequence model)
- Prochlorococcus marinus subsp. pastoris (strain CCMP1986 / NIES-2087 / MED4): PMM0279, dITP/XTP pyrophosphatase (Q7V316; by sequence model)
- Protochlamydia amoebophila (strain UWE25): pc0085, dITP/XTP pyrophosphatase (Q6MF40; by sequence model)
- Pseudomonas aeruginosa (strain ATCC 15692 / DSM 22644 / CIP 104116 / JCM 14847 / LMG 12228 / 1C / PRS 101 / PAO1): PA0387, dITP/XTP pyrophosphatase (Q9I6A8; by sequence model)
- Pseudomonas putida (strain ATCC 47054 / DSM 6125 / CFBP 8728 / NCIMB 11950 / KT2440): PP_5100, dITP/XTP pyrophosphatase (Q88CT0; by sequence model)
- Pseudomonas syringae pv. tomato (strain ATCC BAA-871 / DC3000): PSPTO_5051, dITP/XTP pyrophosphatase (Q87V88; by sequence model)
- Puccinia graminis f. sp. tritici (strain CRL 75-36-700-3 / race SCCL) (Black stem rust fungus): PGTG_06893, Inosine triphosphate pyrophosphatase (E3KAB5; physiological direction left-to-right; by sequence model)
- Pyricularia oryzae (strain 70-15 / ATCC MYA-4617 / FGSC 8958) (Rice blast fungus) (Magnaporthe oryzae): MGG_06911, Inosine triphosphate pyrophosphatase (A4R1J6; physiological direction left-to-right; by sequence model)
- Pyrobaculum aerophilum (strain ATCC 51768 / DSM 7523 / JCM 9630 / CIP 104966 / NBRC 100827 / IM2): PAE2365, dITP/XTP pyrophosphatase (Q8ZVB5; by sequence model)
- Pyrococcus furiosus (strain ATCC 43587 / DSM 3638 / JCM 8422 / Vc1): PF0249, dITP/XTP pyrophosphatase (Q8U446; by sequence model)
- Pyrococcus horikoshii (strain ATCC 700860 / DSM 12428 / JCM 9974 / NBRC 100139 / OT-3): PH1917, dITP/XTP pyrophosphatase (O59580; by sequence model)
- Ralstonia nicotianae (strain ATCC BAA-1114 / GMI1000) (Ralstonia solanacearum): RSc2160, dITP/XTP pyrophosphatase (Q8XXF4; by sequence model)
- Rattus norvegicus (Rat): Itpa, Inosine triphosphate pyrophosphatase (D3ZW55; physiological direction left-to-right; by sequence model)
- Rhizobium meliloti (strain 1021) (Ensifer meliloti) (Sinorhizobium meliloti): R00374, dITP/XTP pyrophosphatase (Q92SK4; by sequence model)
- Rhodopirellula baltica (strain DSM 10527 / NCIMB 13988 / SH1): RB5134, dITP/XTP pyrophosphatase (Q7UGM3; by sequence model)
- Rhodopseudomonas palustris (strain ATCC BAA-98 / CGA009): RPA0328, dITP/XTP pyrophosphatase (Q6NCY9; by sequence model)
- Rhodospirillum centenum (strain ATCC 51521 / SW): RC1_2961, dITP/XTP pyrophosphatase (B6IVK5; by sequence model)
- Rhodospirillum rubrum (strain ATCC 11170 / ATH 1.1.1 / DSM 467 / LMG 4362 / NCIMB 8255 / S1): Rru_A3640, dITP/XTP pyrophosphatase (Q2RN61; by sequence model)
- Ruegeria pomeroyi (strain ATCC 700808 / DSM 15171 / DSS-3) (Silicibacter pomeroyi): SPO0007, dITP/XTP pyrophosphatase (Q5LWF7; by sequence model)
- Saccharolobus solfataricus (strain ATCC 35092 / DSM 1617 / JCM 11322 / P2) (Sulfolobus solfataricus): SSO0432, dITP/XTP pyrophosphatase (Q97ZZ0; by sequence model)
- Salmonella paratyphi A (strain ATCC 9150 / SARB42): rdgB, dITP/XTP pyrophosphatase (Q5PMK9; by sequence model)
- Salmonella typhi: rdgB, dITP/XTP pyrophosphatase (Q8Z3U6; by sequence model)
- Salmonella typhimurium (strain LT2 / SGSC1412 / ATCC 700720): rdgB, dITP/XTP pyrophosphatase (Q8ZM45; by sequence model)
- Scheffersomyces stipitis (strain ATCC 58785 / CBS 6054 / NBRC 10063 / NRRL Y-11545) (Yeast) (Pichia stipitis): HAM1, Inosine triphosphate pyrophosphatase (A3LVK6; physiological direction left-to-right; by sequence model)
- Schizosaccharomyces pombe (strain 972 / ATCC 24843) (Fission yeast): SPCC830.10, Inosine triphosphate pyrophosphatase (Q9UU89; physiological direction left-to-right; by sequence model)
- Shewanella oneidensis (strain ATCC 700550 / JCM 31522 / CIP 106686 / LMG 19005 / NCIMB 14063 / MR-1): SO_3358, dITP/XTP pyrophosphatase (Q8EBY7; by sequence model)
- Shigella flexneri: rdgB, dITP/XTP pyrophosphatase (Q83JS0; by sequence model)
- Shouchella clausii (strain KSM-K16) (Alkalihalobacillus clausii): ABC2651, dITP/XTP pyrophosphatase (Q5WEM4; by sequence model)
- Sorghum bicolor (Sorghum) (Sorghum vulgare): Sb01g020160, Inosine triphosphate pyrophosphatase (C5WZH0; physiological direction left-to-right; by sequence model)
- Staphylococcus aureus (strain COL): SACOL1162, dITP/XTP pyrophosphatase (Q5HGT2; by sequence model)
- Staphylococcus aureus (strain MRSA252): SAR1124, dITP/XTP pyrophosphatase (Q6GHT4; by sequence model)
- Staphylococcus aureus (strain MSSA476): SAS1085, dITP/XTP pyrophosphatase (Q6GA63; by sequence model)
- Staphylococcus aureus (strain MW2): MW1034, dITP/XTP pyrophosphatase (P58995; by sequence model)
- Staphylococcus aureus (strain Mu50 / ATCC 700699): SAV1152, dITP/XTP pyrophosphatase (P64309; by sequence model)
- Staphylococcus aureus (strain N315): SA0998, dITP/XTP pyrophosphatase (P99094; by sequence model)
- Staphylococcus epidermidis (strain ATCC 12228 / FDA PCI 1200): SE_0844, dITP/XTP pyrophosphatase (Q8CSY5; by sequence model)
- Staphylococcus epidermidis (strain ATCC 35984 / DSM 28319 / BCRC 17069 / CCUG 31568 / BM 3577 / RP62A): SERP0734, dITP/XTP pyrophosphatase (Q5HQ23; by sequence model)
- Streptococcus agalactiae serotype III (strain NEM316): gbs1648, dITP/XTP pyrophosphatase (Q8E3V8; by sequence model)
- Streptococcus agalactiae serotype V (strain ATCC BAA-611 / 2603 V/R): SAG1599, dITP/XTP pyrophosphatase (Q8DY93; by sequence model)
- Streptococcus mutans serotype c (strain ATCC 700610 / UA159): SMU_1717c, dITP/XTP pyrophosphatase (Q8DSQ6; by sequence model)
- Streptococcus pneumoniae (strain ATCC BAA-255 / R6): spr1695, dITP/XTP pyrophosphatase (P64311; by sequence model)
- Streptococcus pneumoniae serotype 4 (strain ATCC BAA-334 / TIGR4): SP_1880, dITP/XTP pyrophosphatase (P64310; by sequence model)
- Streptococcus pyogenes serotype M1: SPy_0362, dITP/XTP pyrophosphatase (Q9A1B6; by sequence model)
- Streptococcus pyogenes serotype M18 (strain MGAS8232): spyM18_0412, dITP/XTP pyrophosphatase (Q8P2D2; by sequence model)
- Streptococcus pyogenes serotype M3 (strain ATCC BAA-595 / MGAS315): SpyM3_0263, dITP/XTP pyrophosphatase (P0DB58; by sequence model)
- Streptococcus pyogenes serotype M3 (strain SSI-1): SPs1596, dITP/XTP pyrophosphatase (P0DB59; by sequence model)
- Streptococcus pyogenes serotype M6 (strain ATCC BAA-946 / MGAS10394): M6_Spy0330, dITP/XTP pyrophosphatase (Q5XDP8; by sequence model)
- Streptococcus thermophilus (strain ATCC BAA-250 / LMG 18311): stu0256, dITP/XTP pyrophosphatase (Q5M626; by sequence model)
- Streptococcus thermophilus (strain CNRZ 1066): str0256, dITP/XTP pyrophosphatase (Q5M1I4; by sequence model)
- Streptomyces avermitilis (strain ATCC 31267 / DSM 46492 / JCM 5070 / NBRC 14893 / NCIMB 12804 / NRRL 8165 / MA-4680): SAV_5172, dITP/XTP pyrophosphatase (Q82D15; by sequence model)
- Streptomyces coelicolor (strain ATCC BAA-471 / A3(2) / M145): SCO2902, dITP/XTP pyrophosphatase (Q9S2H9; by sequence model)
- Sulfurihydrogenibium sp. (strain YO3AOP1): SYO3AOP1_0682, dITP/XTP pyrophosphatase (B2V8P5; by sequence model)
- Sulfurimonas denitrificans (strain ATCC 33889 / DSM 1251) (Thiomicrospira denitrificans (strain ATCC 33889 / DSM 1251)): Suden_0071, dITP/XTP pyrophosphatase (Q30UH9; by sequence model)
- Sulfurovum sp. (strain NBC37-1): SUN_0168, dITP/XTP pyrophosphatase (A6Q6L9; by sequence model)
- Symbiobacterium thermophilum (strain DSM 24528 / JCM 14929 / IAM 14863 / T): STH344, dITP/XTP pyrophosphatase (Q67SL4; by sequence model)
- Synechococcus sp. (strain CC9311): sync_0272, dITP/XTP pyrophosphatase (Q0IDG4; by sequence model)
- Synechocystis sp. (strain ATCC 27184 / PCC 6803 / Kazusa): slr0402, dITP/XTP pyrophosphatase (P74432; by sequence model)
- Syntrophobacter fumaroxidans (strain DSM 10017 / MPOB): Sfum_0691, dITP/XTP pyrophosphatase (A0LG38; by sequence model)
- Syntrophotalea carbinolica (strain DSM 2380 / NBRC 103641 / GraBd1) (Pelobacter carbinolicus): Pcar_2029, dITP/XTP pyrophosphatase (Q3A2Y7; by sequence model)
- Thermoanaerobacter pseudethanolicus (strain ATCC 33223 / 39E) (Clostridium thermohydrosulfuricum): Teth39_1682, dITP/XTP pyrophosphatase (B0KBM4; by sequence model)
- Thermoanaerobacter sp. (strain X514): Teth514_0552, dITP/XTP pyrophosphatase (B0K3T5; by sequence model)
- Thermococcus kodakarensis (strain ATCC BAA-918 / JCM 12380 / KOD1) (Pyrococcus kodakaraensis (strain KOD1)): TK2111, dITP/XTP pyrophosphatase (Q5JEX8; by sequence model)
- Thermodesulfovibrio yellowstonii (strain ATCC 51303 / DSM 11347 / YP87): THEYE_A1837, dITP/XTP pyrophosphatase (B5YHP2; by sequence model)
- Thermoplasma acidophilum (strain ATCC 25905 / DSM 1728 / JCM 9062 / NBRC 15155 / AMRC-C165): Ta0325, dITP/XTP pyrophosphatase (Q9HLA4; by sequence model)
- Thermosynechococcus vestitus (strain NIES-2133 / IAM M-273 / BP-1): tll1797, dITP/XTP pyrophosphatase (Q8DHZ6; by sequence model)
- Thermotoga maritima (strain ATCC 43589 / DSM 3109 / JCM 10099 / NBRC 100826 / MSB8): TM_0159, dITP/XTP pyrophosphatase (Q9WY06; by sequence model)
- Thermotoga petrophila (strain ATCC BAA-488 / DSM 13995 / JCM 10881 / RKU-1): Tpet_0766, dITP/XTP pyrophosphatase (A5IKR2; by sequence model)
- Thermus thermophilus (strain ATCC 27634 / DSM 579 / HB8): TTHA1654, dITP/XTP pyrophosphatase (Q5SHS6; by sequence model)
- Thermus thermophilus (strain ATCC BAA-163 / DSM 7039 / HB27): TT_C1290, dITP/XTP pyrophosphatase (Q72I42; by sequence model)
- Thioalkalivibrio sulfidiphilus (strain HL-EbGR7): Tgr7_2961, dITP/XTP pyrophosphatase (B8GPB3; by sequence model)
- Treponema denticola (strain ATCC 35405 / DSM 14222 / CIP 103919 / JCM 8153 / KCTC 15104): TDE_2271, dITP/XTP pyrophosphatase (Q73KE7; by sequence model)
- Treponema pallidum (strain DSM 117211 / Nichols): TP_0438, dITP/XTP pyrophosphatase (O83452; by sequence model)
- Treponema pallidum subsp. pallidum (strain SS14): TPASS_0438, dITP/XTP pyrophosphatase (B2S334; by sequence model)
- Tropheryma whipplei (strain TW08/27) (Whipple's bacillus): TW639, dITP/XTP pyrophosphatase (Q83HF7; by sequence model)
- Tropheryma whipplei (strain Twist) (Whipple's bacillus): TWT_621, dITP/XTP pyrophosphatase (Q83FT2; by sequence model)
- Trypanosoma cruzi (strain CL Brener): Tc00.1047053504103.6, Inosine triphosphate pyrophosphatase 1 (Q4DBX5; physiological direction left-to-right; by sequence model); Tc00.1047053508307.184, Inosine triphosphate pyrophosphatase 2 (Q4DRX4; physiological direction left-to-right; by sequence model)
- Tuber melanosporum (strain Mel28) (Perigord black truffle): GSTUM_00005907001, Inosine triphosphate pyrophosphatase (D5GCI8; physiological direction left-to-right; by sequence model)
- Verminephrobacter eiseniae (strain EF01-2): Veis_4156, dITP/XTP pyrophosphatase (A1WQF4; by sequence model)
- Vibrio cholerae serotype O1 (strain ATCC 39315 / El Tor Inaba N16961): VC_0456, dITP/XTP pyrophosphatase (Q9KUQ9; by sequence model)
- Vibrio parahaemolyticus serotype O3:K6 (strain RIMD 2210633): VP2621, dITP/XTP pyrophosphatase (Q87LJ1; by sequence model)
- Vibrio vulnificus (strain CMCP6): VV1_1520, dITP/XTP pyrophosphatase (Q8DCB9; by sequence model)
- Vibrio vulnificus (strain YJ016): VV2879, dITP/XTP pyrophosphatase (Q7MHJ0; by sequence model)
- Vitis vinifera (Grape): VIT_05s0051g00580, Inosine triphosphate pyrophosphatase (F6HS55; physiological direction left-to-right; by sequence model)
- Wigglesworthia glossinidia brevipalpis: WIGBR0780, dITP/XTP pyrophosphatase (Q8D3C3; by sequence model)
- Wolinella succinogenes (strain ATCC 29543 / DSM 1740 / CCUG 13145 / JCM 31913 / LMG 7466 / NCTC 11488 / FDC 602W) (Vibrio succinogenes): WS1795, dITP/XTP pyrophosphatase (Q7MR19; by sequence model)
- Xanthomonas campestris pv. campestris (strain 8004): XC_0962, dITP/XTP pyrophosphatase (Q4UY37; by sequence model)
- Xanthomonas campestris pv. campestris (strain ATCC 33913 / DSM 3586 / NCPPB 528 / LMG 568 / P 25): XCC3253, dITP/XTP pyrophosphatase (Q8P5T3; by sequence model)
- Xanthomonas citri pv. citri (strain 306): XAC3399, dITP/XTP pyrophosphatase (Q8PH61; by sequence model)
- Xanthomonas oryzae pv. oryzae (strain KACC10331 / KXO85): XOO1141, dITP/XTP pyrophosphatase (Q5H3S6; by sequence model)
- Xenopus laevis (African clawed frog): itpa, Inosine triphosphate pyrophosphatase (Q2NLA8; physiological direction left-to-right; by sequence model)
- Xylella fastidiosa (strain 9a5c): XF_1506, dITP/XTP pyrophosphatase (Q9PD73; by sequence model)
- Xylella fastidiosa (strain Temecula1 / ATCC 700964): PD_0723, dITP/XTP pyrophosphatase (Q87DG2; by sequence model)
- Yarrowia lipolytica (strain CLIB 122 / E 150) (Yeast) (Candida lipolytica): HAM1, Inosine triphosphate pyrophosphatase (Q6CDL9; physiological direction left-to-right; by sequence model)
- Yersinia pestis: YPO0945, dITP/XTP pyrophosphatase (Q8ZHF4; by sequence model)
- Yersinia pseudotuberculosis serotype I (strain IP32953): YPTB3217, dITP/XTP pyrophosphatase (Q666N1; by sequence model)
- Zea mays (Maize): Inosine triphosphate pyrophosphatase (B6TNW8; physiological direction left-to-right; by sequence model)
- Zymomonas mobilis subsp. mobilis (strain ATCC 31821 / ZM4 / CP4): ZMO0013, dITP/XTP pyrophosphatase (Q5NRL7; by sequence model)

Literature: PMID:12297000, PMID:17976651, PMID:11452035, PMID:17090528, PMID:12218018
